2-Hydroxy carboxylate (cpd12221) in ModelSEED biochemistry

formula C2H3O3R, charge 0, mass 75.0; SMILES *C(=O)C(O)O

Synonyms: 2-Hydroxy-Fatty-Acids; 2-OH-fatty acid anion; 2-OH-fatty acid anions; 2-hydroxy fatty acid anions; a 2-OH fatty acid; a 2-hydroxy fatty acid; an alpha-Hydroxy fatty acid; an alpha-OH fatty acid

KEGG C02929; MetaCyc 2-Hydroxy-Fatty-Acids; ChEBI 76176

Formed in:
- H2O + S-(2-Hydroxyacyl)glutathione <=> GSH + 2-Hydroxy carboxylate (rxn06584, EC 3.1.2.6)
- H2O + Alpha-hydroxyphytoceramides <=> Phytosphingosine + 2-Hydroxy carboxylate (rxn45820)
- O2 + 2 H+ + Haloacetate + 2 Fe(II)-[cytochrome b5] <=> H2O + 2-Hydroxy carboxylate + 2 Fe(III)-[cytochrome b5] (rxn51101)
- H2O2 + Haloacetate <=> H2O + 2-Hydroxy carboxylate (rxn52606)